Pathway: fatty acid biosynthesis
Organism: Streptomyces glaucescens

Class: Lipid metabolism

Member: Beta-ketoacyl-[acyl-carrier-protein] synthase III, gene fabH, UniProt Q54206, EC 2.3.1.180, 2.3.1.300
  butanoyl-CoA + malonyl-[ACP] + H(+) => 3-oxohexanoyl-[ACP] + CO2 + CoA [RHEA:42248] PMID:9721286
  malonyl-[ACP] + acetyl-CoA + H(+) => 3-oxobutanoyl-[ACP] + CO2 + CoA [RHEA:12080] PMID:9721286
  2-methylpropanoyl-CoA + malonyl-[ACP] + H(+) => 4-methyl-3-oxopentanoyl-[ACP] + CO2 + CoA [RHEA:42268] PMID:9721286
  Regulation: Inhibited by thiolactomycin.
  Location: Cytoplasm
  Function: Catalyzes the condensation reaction of fatty acid synthesis by the addition to an acyl acceptor of two carbons from malonyl-ACP. Catalyzes the first condensation reaction which initiates fatty acid synthesis and may therefore play a role in governing the total rate of fatty acid production. Possesses both acetoacetyl-ACP synthase and acetyl transacylase activities (PubMed:9721286). Utilizes both straight and branched-chain acyl-CoAs (PubMed:9721286). The order of reactivity with the various acyl-CoA substrates at saturation is butanoyl-CoA > acetyl-CoA > 2-methylpropanoyl-CoA (or isobutyryl-CoA) (PubMed:9721286). Not involved in tetracenomycin C (TCM C) biosynthesis (PubMed:12173933).
  Evidence for the pathway: curator inference (PMID:9721286)
